Pathway figure: m6A modifications interact with the CRC inflammatory microenvironment
Paper: Interaction between N6-methyladenosine modification and the tumor microenvironment in colorectal cancer. Jiali Yao, et al. Mol Med. 2023;29(1552–1566):129. PMC10515252, F4
Text mining of the figure suggests these Homo sapiens genes: IGFBP3, IGFBP2, SOCS2, VEGFA, EPHA2, METTL3

Caption: m6A modifications interact with the CRC inflammatory microenvironment. METTL3 promotes the formation of the inflammatory microenvironment and CRC proliferation by inhibiting SOCS2. Additionally, METTL3 promotes M1-type macrophage polarization and inhibits M2-type macrophage by promoting STAT1 expression. The m6A methylated EphA2/VEGFA promotes angiogenesis in CRC by targeting the PI3K/AKT inflammatory signaling pathway. The functions of m6A “erasers” in the inflammatory microenvironment of CRC are still unclear
